# Integrin alpha9-beta1 complex
Organism: Mus musculus
Complex Portal accession: CPX-3123
Also called: α9β1 integrin complex; alpha-9/beta-1 integrin complex
Assembly: Heterodimer

Cell adhesion, bi-directional signaling receptor which functions as a link between the extra-cellular matrix and the cytoskeleton. Receptor for VCAM1, cytotactin and osteopontin. It recognizes the sequence A-E-I-D-G-I-E-L in cytotactin.

Properties: Heterodimer of an alpha and a beta subunit. The alpha subunit is composed of an heavy and a light chain linked by a disulfide bond. The ligand-binding site forms in a region at the intersection of the integrin alpha-chain beta-propeller and the betaI domain, with the alpha chain being central in determining ligand specificity.

Gene Ontology: integrin-mediated signaling pathway (GO:0007229); cell-matrix adhesion (GO:0007160); alpha9-beta1 integrin complex (GO:0034679); transmembrane signaling receptor activity (GO:0004888)

Components:
- Itgb1 (Integrin beta-1, UniProt P09055), 1 copy
- Itga9 (UniProt Q91YD5), 1 copy

Evidence: biological system reconstruction evidence based on orthology evidence used in manual assertion (ECO:0005544)
References: PMID 19693543, PMID 12297042